iAT_PLT_636: Glutathione Metabolism
Organism: Homo sapiens
9 reactions and 14 genes.

1. Glutathione peroxidase  mitochondria (GTHPm), EC 1.11.1.9
   2 Reduced glutathione + Hydrogen peroxide ⇌ Oxidized glutathione + 2 H2O  (mitochondria)
   Genes: GPX4 or PRDX3
   Rhea 16833, 16836; KEGG R00274; MetaNetX MNXR100446

2. Glutathione peroxidase (GTHPe), EC 1.11.1.9
   2 Reduced glutathione + Hydrogen peroxide ⇌ Oxidized glutathione + 2 H2O  (extracellular space)
   Genes: GPX6 or GPX3
   Rhea 16833, 16836; KEGG R00274; MetaNetX MNXR100446

3. 5-Oxoproline amidohydrolase (ATP-hydrolysing) (ir) (OPAH), EC 3.5.2.9
   5-Oxoproline + ATP + 2 H2O → ADP + L-Glutamate + H+ + Phosphate  (cytosol)
   Genes: OPLAH
   Rhea 10348, 10349; KEGG R00251; MetaNetX MNXR138674

4. Gamma-glutamylcysteine synthetase (GLUCYS), EC 6.3.2.2
   ATP + L-Cysteine + L-Glutamate → ADP + Gamma-L-Glutamyl-L-cysteine + H+ + Phosphate  (cytosol)
   Genes: GCLC and GCLM
   Rhea 13285, 13287; KEGG R00894; MetaNetX MNXR100074

5. Glutathione synthetase (GTHS), EC 6.3.2.3
   ATP + Gamma-L-Glutamyl-L-cysteine + Glycine → ADP + Reduced glutathione + H+ + Phosphate  (cytosol)
   Genes: GSS
   Rhea 13558, 13557; KEGG R00497; MetaNetX MNXR100450

6. G-glutamyltransferase (e) (GTMLTe)
   L-Alanine [cytosol] + Reduced glutathione [cytosol] → Cys Gly [extracellular space] + 5 L Glutamyl L alanine [extracellular space]
   Genes: GGT1
   MetaNetX MNXR100452

7. Alanyl aminopeptidase (cys-gly) (e) (AMPTASECGe), EC 3.4.11.2, 3.4.13.18, 3.4.11.23, 3.4.11.1, 3.4.13.-
   Cys Gly + H2O → L-Cysteine + Glycine  (extracellular space)
   Genes: ANPEP
   Rhea 28786, 28785; KEGG R00899; MetaNetX MNXR95828

8. Gamma-glutamylcyclotransferase (GGLUCT)
   5 L Glutamyl L alanine [extracellular space] → 5-Oxoproline [cytosol] + L-Alanine [cytosol]
   Genes: GGCT
   MetaNetX MNXR143124

9. Glutathione peridoxase (GTHPi), EC 1.11.1.9
   2 Reduced glutathione + Hydrogen peroxide ⇌ Oxidized glutathione + 2 H2O  (cytosol)
   Genes: GPX1 or PRDX1 or PRDX2 or GPX4
   Rhea 16833, 16836; KEGG R00274; MetaNetX MNXR100446